2-nonaprenyl-6-methoxyphenol (cpd16767) in ModelSEED biochemistry

Formed in:
- S-Adenosyl-L-methionine + 2-nonaprenyl-6-hydroxyphenol <=> S-Adenosyl-homocysteine + 2-nonaprenyl-6-methoxyphenol (rxn12892)
Consumed in:
- O2 + 2-nonaprenyl-6-methoxyphenol <=> 2-nonaprenyl-6-methoxy-1,4-benzoquinone (rxn13108)